MNXR199950: reaction in the MetaNetX namespace

Reaction: 5'-deoxyadenosine + a peptide containing 2-oxo-beta-amino acid-Gly + tyramine + L-methionine + 2 Acceptor = S-adenosyl-L-methionine + a peptide containing Xaa-Tyr-Gly motif + 2 a reduced two electron carrier
Not balanced or not checked.
Compounds:
- 5'-deoxyadenosine (MNXM1103313; chebi:17319), C10H13N5O3, charge 0, SMILES C[C@H]1O[C@@H](N2C=NC3=C2N=CN=C3N)[C@H](O)[C@@H]1O
- a peptide containing 2-oxo-beta-amino acid-Gly (MNXM1562777; metacycM:CPD-26213), C5H5N2O3*3, charge 0, SMILES [*]N[C@@H]([*])C(=O)C(=O)NCC([*])=O
- tyramine (MNXM603; chebi:327995), C8H12NO, charge 1, SMILES [NH3+]CCC1=CC=C(O)C=C1
- L-methionine (MNXM738804; chebi:57844), C5H11NO2S, charge 0, SMILES CSCC[C@H]([NH3+])C(=O)[O-]
- Acceptor (MNXM8975; keggC:C00028)
- S-adenosyl-L-methionine (MNXM1363767; chebi:59789), C15H23N6O5S, charge 1, SMILES C[S+](CC[C@H]([NH3+])C(=O)[O-])C[C@H]1O[C@@H](N2C=NC3=C2N=CN=C3N)[C@H](O)[C@@H]1O
- a peptide containing Xaa-Tyr-Gly motif (MNXM1563038; metacycM:Peptide-With-YG), C13H14N3O4*3, charge 0, SMILES [*]N[C@@H]([*])C(=O)N[C@@H](CC1=CC=C(O)C=C1)C(=O)NCC([*])=O
- a reduced two electron carrier (MNXM36; metacycM:Donor-H2), H4*, charge 0, SMILES [H][*]([H])([H])[H]
EC numbers: 4.1.99

The same reaction in each source database:
- MetaCyc RXN-23293: a peptide containing Xaa-Tyr-Gly motif + S-adenosyl-L-methionine + 2 a reduced two electron carrier => a peptide containing 2-oxo-beta-amino acid-Gly + tyramine + 5'-deoxyadenosine + L-methionine + 2 an oxidized electron carrier
